Mitosis inhibitor protein kinase SWE1 (SWE1, UniProt P32944)

Organism: Saccharomyces cerevisiae S288C
EC: 2.7.11.1

Function:
Protein kinase that acts as a negative regulator of entry into mitosis (G2 to M transition) by phosphorylating and inhibiting the mitosis-promoting cyclin B-bound CDC28 at 'Tyr-19'. SWE1-mediated inhibition of CDC28 acts in a cell size or morphogenesis checkpoint to delay mitosis in response to defects in growth, actin organization or bud formation. Inhibits the activity of B-type cyclins in replication initiation strongly for CLB2, moderately for CLB3 and CLB4, and there is no apparent inhibition for CLB5 and CLB6, correlating with the normal expression timing of those cyclins. Hyperphosphorylation and degradation of SWE1 when all checkpoint requirement are met releases CLB2-CDC28 from inhibition and allows for progression through the cell cycle. SWE1-dependent CDC28 phosphorylation is also required for pachytene arrest upon activation of the recombination checkpoint during meiosis. Also involved in the regulation of nitrogen starvation- and short chain alcohol-induced filamentous growth, or filamentous differentiation in response to slowed DNA synthesis. Can act both on serines and on tyrosines. -UniProt

Regulation:
Serine/threonine-protein kinase HSL1 inhibits (-) Mitosis inhibitor protein kinase SWE1
Mitosis inhibitor protein kinase SWE1 inhibits (-) Phosphorylated cyclin-dependent kinase 1
Mitosis inhibitor protein kinase SWE1 activates (+) Phosphorylated G2/mitotic-specific cyclin-2 CLB2
Mitosis inhibitor protein kinase SWE1 inhibits (-) Phosphorylated G2/mitotic-specific cyclin-1